Signalling family: GABA-B signalling
Organism: Homo sapiens
Source: CellChatDB v2

Ligand -> receptor pairs (+ joins subunits):
1. SLC32A1+GAD1 -> GABBR1 (non-protein signaling; PMID 32871173, 30541966)
2. SLC6A1+GAD1 -> GABBR1 (non-protein signaling; PMID 32871173, 30541966)
3. SLC6A11+GAD1 -> GABBR1 (non-protein signaling; PMID 32871173, 30541966)
4. SLC6A12+GAD1 -> GABBR1 (non-protein signaling; PMID 32871173, 30541966)
5. SLC6A13+GAD1 -> GABBR1 (non-protein signaling; PMID 32871173, 30541966)
6. SLC6A6+GAD1 -> GABBR1 (non-protein signaling; PMID 32871173, 30541966)
7. SLC6A8+GAD1 -> GABBR1 (non-protein signaling; PMID 32871173, 30541966)
8. SLC32A1+GAD2 -> GABBR1 (non-protein signaling; PMID 32871173, 30541966)
9. SLC6A1+GAD2 -> GABBR1 (non-protein signaling; PMID 32871173, 30541966)
10. SLC6A11+GAD2 -> GABBR1 (non-protein signaling; PMID 32871173, 30541966)
11. SLC6A12+GAD2 -> GABBR1 (non-protein signaling; PMID 32871173, 30541966)
12. SLC6A13+GAD2 -> GABBR1 (non-protein signaling; PMID 32871173, 30541966)
13. SLC6A6+GAD2 -> GABBR1 (non-protein signaling; PMID 32871173, 30541966)
14. SLC6A8+GAD2 -> GABBR1 (non-protein signaling; PMID 32871173, 30541966)
15. SLC32A1+GAD1 -> GABBR2 (non-protein signaling; PMID 32871173, 30541966)
16. SLC6A1+GAD1 -> GABBR2 (non-protein signaling; PMID 32871173, 30541966)
17. SLC6A11+GAD1 -> GABBR2 (non-protein signaling; PMID 32871173, 30541966)
18. SLC6A12+GAD1 -> GABBR2 (non-protein signaling; PMID 32871173, 30541966)
19. SLC6A13+GAD1 -> GABBR2 (non-protein signaling; PMID 32871173, 30541966)
20. SLC6A6+GAD1 -> GABBR2 (non-protein signaling; PMID 32871173, 30541966)
21. SLC6A8+GAD1 -> GABBR2 (non-protein signaling; PMID 32871173, 30541966)
22. SLC32A1+GAD2 -> GABBR2 (non-protein signaling; PMID 32871173, 30541966)
23. SLC6A1+GAD2 -> GABBR2 (non-protein signaling; PMID 32871173, 30541966)
24. SLC6A11+GAD2 -> GABBR2 (non-protein signaling; PMID 32871173, 30541966)
25. SLC6A12+GAD2 -> GABBR2 (non-protein signaling; PMID 32871173, 30541966)
26. SLC6A13+GAD2 -> GABBR2 (non-protein signaling; PMID 32871173, 30541966)
27. SLC6A6+GAD2 -> GABBR2 (non-protein signaling; PMID 32871173, 30541966)
28. SLC6A8+GAD2 -> GABBR2 (non-protein signaling; PMID 32871173, 30541966)

Ligand-side genes: GAD1 (Glutamate decarboxylase 1); GAD2 (Glutamate decarboxylase 2); SLC32A1 (Vesicular inhibitory amino acid transporter); SLC6A1 (Sodium- and chloride-dependent GABA transporter 1); SLC6A11 (Sodium- and chloride-dependent GABA transporter 3); SLC6A12 (Sodium- and chloride-dependent betaine transporter); SLC6A13 (Sodium- and chloride-dependent GABA transporter 2); SLC6A6 (Sodium- and chloride-dependent taurine transporter); SLC6A8 (Sodium- and chloride-dependent creatine transporter 1)
Receptor genes: GABBR1 (Gamma-aminobutyric acid type B receptor subunit 1); GABBR2 (Gamma-aminobutyric acid type B receptor subunit 2)